OptFlux repository model iLB1027: Nucleotide Salvage Pathway
Organism: an organism that the file does not name
13 reactions and 6 genes.
The model file names no subsystems; reactions are grouped by the subsystem or pathway that their identifiers have in BiGG, VMH, KEGG or MetaCyc, so a group may be only a fragment of its pathway.

1. 2"-Deoxyuridine 5"-monophosphate phosphohydrolase (NTD1_c), EC 3.1.3.5, 3.1.3.89
   dUMP + H2O → Phosphate + Deoxyuridine  (cytoplasm)
   Genes: G_305003

2. Deoxyuridine phosphorylase (DURIPP_c), EC 2.4.2.1, 2.4.2.2, 2.4.2.3
   Phosphate + Deoxyuridine ⇌ Uracil + 2-Deoxy-D-ribose 1-phosphate  (cytoplasm)
   Genes: G_302029

3. Purine-nucleoside phosphorylase (Deoxyadenosine) (PUNP2_c), EC 2.4.2.1
   Phosphate + Deoxyadenosine ⇌ 2-Deoxy-D-ribose 1-phosphate + Adenine  (cytoplasm)
   Genes: G_302029

4. Purine-nucleoside phosphorylase (Deoxyinosine) (PUNP6_c), EC 2.4.2.1, 2.4.2.4
   Phosphate + Deoxyinosine ⇌ 2-Deoxy-D-ribose 1-phosphate + Hypoxanthine  (cytoplasm)
   Genes: G_302029

5. Thymidine phosphorylase (TMDPP_c), EC 2.4.2.2, 2.4.2.4
   Phosphate + Thymidine ⇌ Thymine + 2-Deoxy-D-ribose 1-phosphate  (cytoplasm)
   Genes: G_306771

6. Purine-nucleoside phosphorylase(Deoxyguanosine) (PUNP4_c), EC 2.4.2.1, 2.4.2.4
   Phosphate + Deoxyguanosine ⇌ Guanine + 2-Deoxy-D-ribose 1-phosphate  (cytoplasm)
   Genes: G_302029

7. Guanine deaminase (GUAD_c), EC 3.5.4.3
   H+ + Guanine + H2O → Xanthine + NH4+  (cytoplasm)
   Genes: G_307740

8. Purine-nucleoside phosphorylase (Xanthosine) (PUNP7_c), EC 2.4.2.-, 2.4.2.1
   Xanthosine + Phosphate ⇌ Xanthine + alpha-D-Ribose 1-phosphate  (cytoplasm)
   Genes: G_302029

9. Purine-nucleoside phosphorylase (Adenosine) (PUNP1_c), EC 2.4.2.1
   Phosphate + Adenosine ⇌ alpha-D-Ribose 1-phosphate + Adenine  (cytoplasm)
   Genes: G_302029

10. Purine-nucleoside phosphorylase (Guanosine) (PUNP3_c), EC 2.4.2.1, 2.4.2.15
   Phosphate + Guanosine ⇌ alpha-D-Ribose 1-phosphate + Guanine  (cytoplasm)
   Genes: G_302029

11. Purine-nucleoside phosphorylase (Inosine) (PUNP5_c), EC 2.4.2.1, 2.4.2.15
   Phosphate + Inosine ⇌ alpha-D-Ribose 1-phosphate + Hypoxanthine  (cytoplasm)
   Genes: G_302029

12. UMP kinase (UMPK_c), EC 2.7.4.14, 2.7.4.22, 2.7.4.4
   ATP + UMP → ADP + UDP  (cytoplasm)
   Genes: G_306186

13. dTMP kinase (DTMPK_c), EC 2.7.4.12, 2.7.4.13, 2.7.4.9
   ATP + dUMP → ADP + dUDP  (cytoplasm)
   Genes: G_310368

Genes: G_305003, G_302029, G_306186, G_307740, G_310368, G_306771